ETC_stable (SBML model, repository COVID-19-Causal-Reasoning/CovidPathways)

Organism: Homo sapiens


Species
- Complex 1_complex: symbol csa20; levels 0-1; GO:0045271
- mtDNA encoded OXPHOS units_complex_mitochondrial matrix: symbol csa60; levels 0-1
- OXPHOS factors_complex: symbol csa44; levels 0-1; fixed
- complex 2_complex_mitochondrial matrix: symbol csa24; levels 0-1; GO:0045273
- complex 3_complex: symbol csa34; levels 0-1; GO:0045275
- complex 2_complex_mitochondrial matrix: symbol csa84; levels 0-1; GO:0045273
- ATP Synthase_complex: symbol csa47; levels 0-1; GO:0005753
- mtDNA encoded OXPHOS units_complex_mitochondrial matrix: symbol csa98; levels 0-1; fixed
- complex 4_complex: symbol csa35; levels 0-1; GO:0045277
- paraquat dication_complex: symbol csa50; levels 0-1
- MT tRNAs_complex: symbol csa55; levels 0-1
- Mt-dNTP pool_complex: symbol csa52; levels 0-1; fixed
- Mt-tRNA synthetase_complex: symbol csa53; levels 0-1; fixed
- Mt translation_complex: symbol csa58; levels 0-1; fixed
- Mt-DNA repair_complex: symbol csa54; levels 0-1; fixed
- Mt replication_complex: symbol csa57; levels 0-1; fixed; GO:0006264
- Nsp8-affected Mt ribosomal proteins_complex: symbol csa90; levels 0-1
- MT transcription_complex: symbol csa56; levels 0-1; fixed
- mtDNA encoded OXPHOS units_complex_mitochondrial matrix: symbol csa103; levels 0-1; fixed
- Mt ribosomal proteins_complex: symbol csa51; levels 0-1; fixed
- TOM complex_complex: symbol csa92; levels 0-1; fixed; GO:0005742
- TIM22 complex_complex: symbol csa93; levels 0-1; GO:0042721
- TIM23 complex_complex: symbol csa94; levels 0-1; fixed; GO:0005744
- TIM9-TIM10 complex_complex: symbol csa95; levels 0-1; GO:0042719
- PRDX_complex: symbol csa97; levels 0-1; fixed
- NADH_simple_molecule: symbol sa2; levels 0-1; fixed; CHEBI:16908
- NAD+_simple_molecule: symbol sa3; levels 0-1; CHEBI:15846
- Q_simple_molecule_mitochondrial matrix: symbol sa6; levels 0-1; fixed; CHEBI:16389
- Cyt C_mitochondrial matrix: symbol sa13; levels 0-1; fixed; UniProt P99999 CYCS
- H+_ion_Intermembrane space: symbol sa18; levels 0-1; CHEBI:29235
- H+_ion_mitochondrial matrix: symbol sa19; levels 0-1; fixed; CHEBI:29235
- H+_ion_Intermembrane space: symbol sa20; levels 0-1; fixed; CHEBI:29235
- O^_2-_endsuper__simple_molecule: symbol sa23; levels 0-1; CHEBI:29356
- O_2__simple_molecule_mitochondrial matrix: symbol sa24; levels 0-1; fixed; CHEBI:15379
- ADP_simple_molecule: symbol sa30; levels 0-1; fixed; CHEBI:16761
- Pi_simple_molecule: symbol sa32; levels 0-1; fixed; CHEBI:18367
- ATP_simple_molecule: symbol sa33; levels 0-1; CHEBI:15422
- SIRT3_mitochondrial matrix: symbol sa205; levels 0-1; fixed; UniProt Q9NTG7 SIRT3
- Q_simple_molecule_mitochondrial matrix: symbol sa219; levels 0-1; fixed; CHEBI:16389
- QH_2__simple_molecule_mitochondrial matrix: symbol sa220; levels 0-1; fixed; CHEBI:17976
- Cyt C_mitochondrial matrix: symbol sa253; levels 0-1; fixed; UniProt P99999 CYCS
- QH_2__simple_molecule_mitochondrial matrix: symbol sa255; levels 0-1; fixed; CHEBI:17976
- H+_ion_mitochondrial matrix: symbol sa335; levels 0-1; CHEBI:29235
- superoxide_simple_molecule_mitochondrial matrix: symbol sa354; levels 0-1; CHEBI:1842
- H_2_O_2__simple_molecule: symbol sa355; levels 0-1; CHEBI:16240
- H_2_O_simple_molecule_mitochondrial matrix: symbol sa356; levels 0-1; CHEBI:15377
- SOD2: symbol sa358; levels 0-1; UniProt P04179 SOD2
- SIRT3_mitochondrial matrix: symbol sa359; levels 0-1; fixed; UniProt Q9NTG7 SIRT3
- superoxide_simple_molecule_mitochondrial matrix: symbol sa360; levels 0-1; CHEBI:1842
- O_2__simple_molecule_mitochondrial matrix: symbol sa361; levels 0-1; fixed; CHEBI:15379
- ROS_simple_molecule: symbol sa362; levels 0-1
- HO_simple_molecule: symbol sa363; levels 0-1
- hydroxide_simple_molecule: symbol sa364; levels 0-1; fixed; CHEBI:16234
- Fe2+_ion_mitochondrial matrix: symbol sa365; levels 0-1; fixed; CHEBI:29033
- Fe3+_ion_mitochondrial matrix: symbol sa366; levels 0-1; fixed; CHEBI:29034
- Fe2+_ion_mitochondrial matrix: symbol sa367; levels 0-1; fixed; CHEBI:29033
- Fe3+_ion_mitochondrial matrix: symbol sa368; levels 0-1; fixed; CHEBI:29034
- H_2_O_simple_molecule_mitochondrial matrix: symbol sa369; levels 0-1; fixed; CHEBI:15377
- H+_ion_mitochondrial matrix: symbol sa370; levels 0-1; fixed; CHEBI:29235
- H+_ion_mitochondrial matrix: symbol sa371; levels 0-1; fixed; CHEBI:29235
- SOD1: symbol sa372; levels 0-1; fixed; UniProt P00441 SOD1
- H+_ion_mitochondrial matrix: symbol sa373; levels 0-1; fixed; CHEBI:29235
- O_2__simple_molecule_mitochondrial matrix: symbol sa374; levels 0-1; CHEBI:15379
- Fe3+_ion_mitochondrial matrix: symbol sa376; levels 0-1; fixed; CHEBI:29034
- GPX1: symbol sa378; levels 0-1; fixed; UniProt P07203 GPX1
- GPX4: symbol sa379; levels 0-1; fixed; UniProt P36969 GPX4
- glutathione disulfide_simple_molecule: symbol sa380; levels 0-1; fixed; CHEBI:58297
- glutathione_simple_molecule: symbol sa381; levels 0-1; CHEBI:16856
- NADPH_simple_molecule_mitochondrial matrix: symbol sa382; levels 0-1; fixed; CHEBI:16474
- NADP(+)_simple_molecule_mitochondrial matrix: symbol sa383; levels 0-1; fixed; CHEBI:18009
- GSR: symbol sa384; levels 0-1; fixed; UniProt P00390 GSR
- CAT: symbol sa385; levels 0-1; fixed; UniProt P04040 CAT
- TXN2: symbol sa392; levels 0-1; UniProt Q99757 TXN2
- TXNRD2: symbol sa393; levels 0-1; fixed; UniProt Q9NNW7 TXNRD2
- NADP(+)_simple_molecule_mitochondrial matrix: symbol sa394; levels 0-1; fixed; CHEBI:18009
- NADPH_simple_molecule_mitochondrial matrix: symbol sa395; levels 0-1; fixed; CHEBI:16474
- paraquat_simple_molecule: symbol sa397; levels 0-1; CHEBI:34905
- mt mRNA_rna: symbol sa459; levels 0-1; CHEBI:33699
- TFAM: symbol sa460; levels 0-1; fixed; UniProt Q00059 TFAM
- mt DNA damage_phenotype: symbol sa461; levels 0-1; fixed
- mt DNA replication_phenotype: symbol sa463; levels 0-1
- Nsp8: symbol sa494; levels 0-1; fixed
- Orf9c: symbol sa498; levels 0-1; fixed
- Nsp7: symbol sa499; levels 0-1; fixed
- TCA_phenotype: symbol sa500; levels 0-1; fixed
- H+_ion_Intermembrane space: symbol sa644; levels 0-1; CHEBI:29235
- H+_ion_mitochondrial matrix: symbol sa649; levels 0-1; fixed; CHEBI:29235
- mt DNA_gene: symbol sa652; levels 0-1; GO:0000262
- damaged mt DNA_gene: symbol sa653; levels 0-1
- NDUFB9: symbol sa661; levels 0-1
- NDUFA1: symbol sa665; levels 0-1
- ECSIT: symbol sa667; levels 0-1
- ACAD9: symbol sa668; levels 0-1
- NDUFAF7: symbol sa669; levels 0-1
- precursor protein N-terminus binding: symbol sa690; levels 0-1; GO:0047485
- TRMT1: symbol sa692; levels 0-1; fixed
- Nsp5: symbol sa693; levels 0-1; fixed
- NSP4: symbol sa695; levels 0-1; fixed
- TIMM29: symbol sa700; levels 0-1; fixed
- ATP5MG: symbol sa710; levels 0-1; fixed
- Nsp6: symbol sa713; levels 0-1; fixed
- H+_ion_mitochondrial matrix: symbol sa377; levels 0-1; fixed; CHEBI:29235
- Fe2+_ion_mitochondrial matrix: symbol sa375; levels 0-1; fixed; CHEBI:29033

Logical rules
- Complex 1_complex: level 1 if csa44 = 1; otherwise 0
   inputs: OXPHOS factors_complex (activates)
   PMID 23149385, PMID 30030361
- mtDNA encoded OXPHOS units_complex_mitochondrial matrix (csa60): level 1 if (csa58 = 1 or csa51 = 1 or csa90 = 1) and sa459 = 1; otherwise 0
   inputs: mt mRNA_rna (activates), Mt translation_complex (activates), Mt ribosomal proteins_complex (activates), Nsp8-affected Mt ribosomal proteins_complex (activates)
   PMID 23149385
- complex 2_complex_mitochondrial matrix (csa24): level 1 if sa205 = 1 or csa44 = 1 or csa84 = 1 and csa20 = 1; otherwise 0
   inputs: SIRT3_mitochondrial matrix (sa205) (activates), OXPHOS factors_complex (activates), complex 2_complex_mitochondrial matrix (csa84) (activates), Complex 1_complex (activates)
   PMID 25991374
- complex 3_complex: level 1 if csa44 = 1 or csa20 = 1 and sa219 = 1; otherwise 0
   inputs: OXPHOS factors_complex (activates), Complex 1_complex (activates), Q_simple_molecule_mitochondrial matrix (sa219) (activates)
   PMID 23149385, PMID 30030361
- complex 2_complex_mitochondrial matrix (csa84): level 1 if csa24 = 1 and sa500 = 1; otherwise 0
   inputs: complex 2_complex_mitochondrial matrix (csa24) (activates), TCA_phenotype (activates)
   PMID 31082116
- ATP Synthase_complex: level 1 if sa20 = 1 or sa644 = 1 or sa18 = 1 or sa713 = 0; otherwise 0
   inputs: H+_ion_Intermembrane space (sa20) (activates), H+_ion_Intermembrane space (sa644) (activates), H+_ion_Intermembrane space (sa18) (activates), Nsp6 (inhibits)
- complex 4_complex: level 1 if csa44 = 1 or csa34 = 1 and sa253 = 1; otherwise 0
   inputs: OXPHOS factors_complex (activates), complex 3_complex (activates), Cyt C_mitochondrial matrix (sa253) (activates)
   PMID 30030361, PMID 23149385
- paraquat dication_complex: level 1 if sa397 = 1; otherwise 0
   inputs: paraquat_simple_molecule (activates)
   PMID 26336579
- MT tRNAs_complex: level 1 if (csa53 = 1 or sa692 = 1) and sa652 = 1; otherwise 0
   inputs: mt DNA_gene (activates), Mt-tRNA synthetase_complex (activates), TRMT1 (activates)
   PMID 23149385
- Nsp8-affected Mt ribosomal proteins_complex: level 1 if sa494 = 0; otherwise 0
   inputs: Nsp8 (inhibits)
- TIM22 complex_complex: level 1 if sa695 = 0; otherwise 0
   inputs: NSP4 (inhibits)
- TIM9-TIM10 complex_complex: level 1 if sa695 = 0; otherwise 0
   inputs: NSP4 (inhibits)
- NAD+_simple_molecule: level 1 if sa2 = 1 and csa20 = 1; otherwise 0
   inputs: NADH_simple_molecule (activates), Complex 1_complex (activates)
   PMID 19355884
- H+_ion_Intermembrane space (sa18): level 1 if csa20 = 1; otherwise 0
   inputs: Complex 1_complex (activates)
   PMID 29464561
- O^_2-_endsuper__simple_molecule: level 1 if sa24 = 1 and csa34 = 1; otherwise 0
   inputs: O_2__simple_molecule_mitochondrial matrix (sa24) (activates), complex 3_complex (activates)
   PMID 25991374
- ATP_simple_molecule: level 1 if (csa47 = 1 or sa335 = 1) and sa30 = 1 and sa32 = 1; otherwise 0
   inputs: ADP_simple_molecule (activates), Pi_simple_molecule (activates), ATP Synthase_complex (activates), H+_ion_mitochondrial matrix (sa335) (activates)
   PMID 25991374
- H+_ion_mitochondrial matrix (sa335): level 1 if csa47 = 1; otherwise 0
   inputs: ATP Synthase_complex (activates)
- superoxide_simple_molecule_mitochondrial matrix (sa354): level 1 if sa355 = 1 or sa374 = 1; otherwise 0
   inputs: H_2_O_2__simple_molecule (activates), O_2__simple_molecule_mitochondrial matrix (sa374) (activates)
   PMID 26071769, PMID 26071769
- H_2_O_2__simple_molecule: level 1 if sa354 = 1 and sa372 = 1 or sa360 = 1 and sa358 = 1; otherwise 0
   inputs: superoxide_simple_molecule_mitochondrial matrix (sa354) (activates), SOD1 (activates), superoxide_simple_molecule_mitochondrial matrix (sa360) (activates), SOD2 (activates)
   PMID 26071769, PMID 26071769
- H_2_O_simple_molecule_mitochondrial matrix (sa356): level 1 if sa355 = 1 and csa97 = 1 or (sa379 = 1 or sa378 = 1) and sa355 = 1 or sa355 = 1 and sa385 = 1; otherwise 0
   inputs: H_2_O_2__simple_molecule (activates), PRDX_complex (activates), GPX4 (activates), GPX1 (activates), CAT (activates)
   PMID 26071769, PMID 26071769, PMID 29464561
- SOD2: level 1 if sa359 = 1; otherwise 0
   inputs: SIRT3_mitochondrial matrix (sa359) (activates)
   PMID 26071769
- superoxide_simple_molecule_mitochondrial matrix (sa360): level 1 if sa361 = 1; otherwise 0
   inputs: O_2__simple_molecule_mitochondrial matrix (sa361) (activates)
   PMID 26071769
- ROS_simple_molecule: level 1 if sa360 = 1 or sa354 = 1 or sa364 = 1 or sa355 = 1; otherwise 0
   inputs: superoxide_simple_molecule_mitochondrial matrix (sa360) (activates), superoxide_simple_molecule_mitochondrial matrix (sa354) (activates), hydroxide_simple_molecule (activates), H_2_O_2__simple_molecule (activates)
   PMID 26071769, PMID 26071769, PMID 26071769, PMID 26071769
- HO_simple_molecule: level 1 if sa355 = 1 or sa364 = 1; otherwise 0
   inputs: H_2_O_2__simple_molecule (activates), hydroxide_simple_molecule (activates)
   PMID 26071769, PMID 26071769
- O_2__simple_molecule_mitochondrial matrix (sa374): level 1 if sa354 = 1; otherwise 0
   inputs: superoxide_simple_molecule_mitochondrial matrix (sa354) (activates)
   PMID 26071769
- glutathione_simple_molecule: level 1 if sa380 = 1 and sa384 = 1; otherwise 0
   inputs: glutathione disulfide_simple_molecule (activates), GSR (activates)
   PMID 26071769
- TXN2: level 1 if sa393 = 1; otherwise 0
   inputs: TXNRD2 (activates)
   PMID 12032145
- paraquat_simple_molecule: level 1 if (sa360 = 1 or csa20 = 1) and csa50 = 1; otherwise 0
   inputs: paraquat dication_complex (activates), superoxide_simple_molecule_mitochondrial matrix (sa360) (activates), Complex 1_complex (activates)
   PMID 26336579, PMID 18039652
- mt mRNA_rna: level 1 if (sa460 = 1 or csa56 = 1) and sa652 = 1 and sa653 = 0; otherwise 0
   inputs: mt DNA_gene (activates), TFAM (activates), MT transcription_complex (activates), damaged mt DNA_gene (inhibits)
   PMID 23149385
- mt DNA replication_phenotype: level 1 if sa460 = 1 or csa57 = 1 or csa52 = 1; otherwise 0
   inputs: TFAM (activates), Mt replication_complex (activates), Mt-dNTP pool_complex (activates)
   PMID 23149385, PMID 23149385, PMID 23149385
- H+_ion_Intermembrane space (sa644): level 1 if csa34 = 1; otherwise 0
   inputs: complex 3_complex (activates)
- mt DNA_gene: level 1 if sa463 = 1 and sa461 = 0 or (sa460 = 1 or csa54 = 1 or csa52 = 1) and sa653 = 1; otherwise 0
   inputs: mt DNA damage_phenotype (inhibits), mt DNA replication_phenotype (activates), damaged mt DNA_gene (activates), TFAM (activates), Mt-DNA repair_complex (activates), Mt-dNTP pool_complex (activates)
   PMID 23149385, PMID 23149385
- damaged mt DNA_gene: level 1 if sa652 = 1 and sa461 = 1; otherwise 0
   inputs: mt DNA_gene (activates), mt DNA damage_phenotype (activates)
- NDUFB9: level 1 if sa498 = 0; otherwise 0
   inputs: Orf9c (inhibits)
- NDUFA1: level 1 if sa498 = 0; otherwise 0
   inputs: Orf9c (inhibits)
- ECSIT: level 1 if sa498 = 0; otherwise 0
   inputs: Orf9c (inhibits)
- ACAD9: level 1 if sa498 = 0; otherwise 0
   inputs: Orf9c (inhibits)
- NDUFAF7: level 1 if sa499 = 0; otherwise 0
   inputs: Nsp7 (inhibits)
- precursor protein N-terminus binding: level 1 if csa92 = 1 or csa93 = 1 or csa94 = 1 or csa95 = 1; otherwise 0
   inputs: TOM complex_complex (activates), TIM22 complex_complex (activates), TIM23 complex_complex (activates), TIM9-TIM10 complex_complex (activates)